Pathway figure: Selenium-dependent antioxidant system of glutathione peroxidases (GPx) and thioredoxin reductases (TrxR)
Paper: Understanding the Redox Biology of Selenium in the Search of Targeted Cancer Therapies. Jeffrey M. Stolwijk, et al. Antioxidants (Basel). 2020 May;9(5):420. PMC7278812, Figure 3
Text mining of the figure suggests these Homo sapiens genes: GPX1, GPX4, G6PD

Caption: The selenium-dependent antioxidant system of glutathione peroxidases (GPx) and thioredoxin reductases (TrxR). Reducing equivalents necessary to counter unwanted oxidations are obtained from glucose via the pentose phosphate pathway. Glucose-6-phosphate dehydrogenase (G6PD) reduces NADP+ to NADPH, which in turn is used by glutathione disulfide reductase (GR) and thioredoxin reductase (TrxR) to reduce glutathione disulfide (GSSG) and oxidized thioredoxin (TrxSS) back to 2GSH and Trx(SH)2, respectively. Glutathione “recycles” GPx enzymes, e.g., GPx1 and GPx4. NAPDH is also a cofactor for the reduction of TrxSS, carried out by TrxR. GSH and the GPxs along with Trx(SH)2 and peroxiredoxins (Prx(SH)2) work via separate nodes to reduce H2O2 to H2O. Adapted from [].
